Caption: Pathways of NADH production during glucose combustion. These are the glycolytic pathway, the pyruvate dehydrogenase complex, and the TCA cycle. Under diabetic conditions, the polyol pathway also becomes a significant pathway for NADH production that can further perturb the redox balance between NADH and NAD+.
Paper: Roles of Pyruvate, NADH, and Mitochondrial Complex I in Redox Balance and Imbalance in β Cell Function and Dysfunction. Xiaoting Luo, et al. J Diabetes Res. 2015;2015:512618. PMC4629043, F5
Pathway figure: Pathways of NADH production during glucose combustion
